Pathway figure: MEP pathway and related metabolism showing the major metabolic regulatory points
Paper: Homology-dependent recombination of large synthetic pathways into E. coli genome via λ-Red and CRISPR/Cas9 dependent selection methodology. Buli Su, et al. Microb Cell Fact. 2020;19:108. PMC7245811, Fig. 2
Automatic matches of the figure's words to Homo sapiens gene names (unchecked): CALR, CCL28

Caption: a MEP pathway and related metabolism showing the major metabolic regulatory points. d-glyceraldehyde 3-phosphate (G-3P);1-deoxy-d-xylulose 5-phosphate (DXP); methylerythritol 4-phosphate (MEP); diphosphocytidyl methylerythritol (CDP-ME); diphosphocytidyl methylerythritol 2-phosphate (CDP-MEP); hydroxymethylbutenyl diphosphate (HMBPP); isopentenyl diphosphate (IPP); dimethylallyl diphosphate (DMAPP); farnesyl diphosphate (FPP). b The limiting step for lycopene production was divided into three modules. The feedforward module including dxs and dxr, feedback module including idi and crtE and lycopene synthetic module including crtI, crtE and crtB for lycopene production
